Caption: Role of secreted and membrane-bound DLK1 in adult neural stem cell niches and in glioma cancer stem cell niches. In the neural stem cell niches, astrocytes express the full-length, cleavable form of DLK1 (upper cells) while the neural stem cells express the membrane-bound form (bottom cells). The expression of both DLK1 forms in the different cell types is necessary for the inhibition of differentiation and the maintenance of the stem cell pool. In glioma stem cell niches, the reactive astrocyte-secreted DLK1 (upper cells) stimulates cancer cell stemness and growth mainly enhancing HIF-2 activity through a yet unidentified pathway. Moreover, in the cancer cells (bottom), the activation of HIFs induce an ADAM17-dependent cleavage of DLK1 and the release of the intracellular domain (ICD) that then translocates to the nucleus. Here, DLK1 ICD promotes cancer cell stemness and invasiveness mainly through the induction of a metabolic switch that allows a better adaptation to the hypoxic niche environment.
Paper: Emerging Roles of DLK1 in the Stem Cell Niche and Cancer Stemness. Elisa Stellaria Grassi, et al. J Histochem Cytochem. 2022 Jan;70(1):17-28. PMC8721543, F3
Pathway figure: Emerging Roles of DLK1 in the Stem Cell Niche and Cancer Stemness
